OSM receptors and signaling
The Enigmatic Cytokine Oncostatin M and Roles in Disease. Carl D. Richards. ISRN Inflamm. 2013;2013:512103. PMC3870656, F2

OSM receptors and signaling. A schematic representation of signal transduction initiated through the OSMR/gp130 receptor complex. While several gp130-utilizing cytokines activate JAK/STAT and MAPK signaling pathways in connective tissue cells, we observe that OSM uniquely activates additional signaling intermediates including STAT5, STAT6, the PI3′K/Akt pathway, and the novel PKC isoform PKC delta (PKCd) in fibroblasts. OSM induces IL-4Ralpha and IL-1R (modified from Fritz []).
